# replication factor A3
KEGG ortholog K10740
Symbol: RPA3

## Pathways
- DNA replication (map03030)
- Nucleotide excision repair (map03420)
- Mismatch repair (map03430)
- Homologous recombination (map03440)
- Fanconi anemia pathway (map03460)

## Functional classification
- KEGG Orthology (KO) > Brite Hierarchies > Protein families: genetic information processing > DNA replication proteins
- KEGG Orthology (KO) > Brite Hierarchies > Protein families: genetic information processing > DNA repair and recombination proteins
- DNA replication proteins > Eukaryotic type > DNA Replication Elongation Factors > RPA (replication protein A)
- DNA repair and recombination proteins > Eukaryotic type > SSBR (single strand breaks repair) > NER (nucleotide excision repair) > RPA (replication factor A)
- DNA repair and recombination proteins > Eukaryotic type > SSBR (single strand breaks repair) > MMR (mismatch excision repair) > RPA (replication factor A)
- DNA repair and recombination proteins > Eukaryotic type > DSBR (double strand breaks repair) > HR (homologous recombination) > RPA (replication factor A)

## Genes in model organisms
- Homo sapiens (human): RPA3
- Mus musculus (house mouse): Gm6195, Rpa3
- Drosophila melanogaster (fruit fly): RPA3
- Arabidopsis thaliana (thale cress): AT3G52630, AT4G18590
- Rattus norvegicus (rat): Rpa3l1, Rpa3
- Danio rerio (zebrafish): rpa3
- Schizosaccharomyces pombe (fission yeast): ssb3
- Oryza sativa japonica (Japanese rice): OsJ_01130

## References
- Zou Y et al. Functions of human replication protein A (RPA): from DNA replication to DNA damage and stress responses. J Cell Physiol 208:267-73 (2006) doi:10.1002/jcp.20622
- Kemp MG et al. An alternative form of replication protein a expressed in normal human tissues supports DNA repair. J Biol Chem 285:4788-97 (2010) doi:10.1074/jbc.M109.079418
